Nadolol
Canis lupus familiaris, Comparative Toxicogenomics Database, MeSH D009248

Effects on cell and tissue processes:
- [Nadolol co-treated with Phentolamine] inhibits the reaction [Norepinephrine results in increased vasoconstriction], in Blood Vessels (PMID 6176798)
- Nadolol inhibits the reaction [Phentolamine results in increased vasodilation], in Blood Vessels (PMID 6176798)
